DSF1 (SGD:S000000796)
GO-CAM causal activity model. Organism: Saccharomyces cerevisiae S288C.

Annotated activities:
- DSF1 has mannitol dehydrogenase activity [PMID 26996892]
- DSF1 has no recorded biological process [GO_REF:0000015]
Other statements:
- DSF1 has no recorded location [GO_REF:0000015]